GRIM1 activates GRID1 via GNAQ in dopamine neurons (Mouse).
Organism: Mus musculus
Type: Gene Ontology causal activity model

Steps, upstream to downstream:
1. G protein-coupled receptor activity involved in regulation of postsynaptic membrane potential, enabled by Grm1 [direct assay: PMID 27276689]
   input: Gnaq [PMID 27276689]
   occurs in: postsynaptic density membrane (part of dopaminergic neuron) [GO_REF:0000033]
   part of: phospholipase C-activating G protein-coupled receptor signaling pathway (part of synaptic signaling via neuropeptide) [PMID 27276689]
   small-molecule activator (+): L-glutamate(1-) (located in synaptic cleft)
   directly positively regulates (+) step 2 (Gnaq G protein activity) [direct assay: PMID 27276689]
2. G protein activity, enabled by Gnaq [direct assay: PMID 37991948]
   occurs in: postsynaptic cytosol [PMID 27276689]
   part of: phospholipase C-activating G protein-coupled receptor signaling pathway [PMID 37991948]
   directly positively regulates (+) step 3 (Plcb3 phosphatidylinositol-4,5-bisphosphate phospholipase C activity) [direct assay: PMID 37991948]
3. phosphatidylinositol-4,5-bisphosphate phospholipase C activity, enabled by Plcb3 [direct assay: PMID 9188725]
   occurs in: postsynaptic cytosol [PMID 27276689]
   output: 1D-myo-inositol 1,4,5-trisphosphate(6-) [PMID 9188725]; 1,2-diacyl-sn-glycerol [PMID 9188725]
   part of: phospholipase C-activating G protein-coupled receptor signaling pathway [PMID 20966218]
4. calcium,diacylglycerol-dependent serine/threonine kinase activity, enabled by Prkcg [direct assay: PMID 23115168]
   occurs in: postsynaptic cytosol (part of dopaminergic neuron) [PMID 23115168]
   part of: phospholipase C-activating G protein-coupled receptor signaling pathway [PMID 23115168]
   small-molecule activator (+): 1D-myo-inositol 1,4,5-trisphosphate(6-); 1,2-diacyl-sn-glycerol
   indirectly positively regulates (+) step 5 (Grid1 transmitter-gated monoatomic ion channel activity involved in regulation of postsynaptic membrane potential) [direct assay: PMID 27276689]
5. transmitter-gated monoatomic ion channel activity involved in regulation of postsynaptic membrane potential, enabled by Grid1 [direct assay: PMID 28696429]
   occurs in: postsynaptic density membrane (part of dopaminergic neuron) [PMID 28696429]
   part of: synaptic signaling via neuropeptide [PMID 28696429]
Other statements:
- synaptic cleft

Gene products: Gnaq, Grid1, Grm1, Plcb3, Prkcg